3-deoxy-D-manno-octulosonic acid kinase
Rhea reaction RHEA:28506

Enzyme classification: EC 2.7.1.166, 3-deoxy-D-manno-octulosonic acid kinase
Equation: alpha-Kdo-(2->6)-lipid IVA (E. coli) + ATP = 4-O-phospho-alpha-Kdo-(2->6)-lipid IVA (E. coli) + ADP + H(+)
Left side:
- alpha-Kdo-(2->6)-lipid IVA (E. coli) [(KDO)-lipid IVA(5−)]: CHEBI:60364; formula C76H137N2O30P2, charge -5; SMILES CCCCCCCCCCC[C@@H](O)CC(=O)N[C@H]1[C@H](OC[C@H]2O[C@H](OP(=O)([O-])[O-])[C@H](NC(=O)C[C@H](O)CCCCCCCCCCC)[C@@H](OC(=O)C[C@H](O)CCCCCCCCCCC)[C@@H]2O)O[C@H](CO[C@]2(C(=O)[O-])C[C@@H](O)[C@@H](O)[C@@H]([C@H](O)CO)O2)[C@@H](OP(=O)([O-])[O-])[C@@H]1OC(=O)C[C@H](O)CCCCCCCCCCC
- ATP [ATP(4−)]: CHEBI:30616; formula C10H12N5O13P3, charge -4; SMILES Nc1ncnc2c1ncn2[C@@H]1O[C@H](COP(=O)([O-])OP(=O)([O-])OP(=O)([O-])[O-])[C@@H](O)[C@H]1O
Right side:
- 4-O-phospho-alpha-Kdo-(2->6)-lipid IVA (E. coli) [4-phospho-(KDO)-lipid IVA(7−)]: CHEBI:61589; formula C76H136N2O33P3, charge -7; SMILES CCCCCCCCCCC[C@@H](O)CC(=O)N[C@H]1[C@H](OC[C@H]2O[C@H](OP(=O)([O-])[O-])[C@H](NC(=O)C[C@H](O)CCCCCCCCCCC)[C@@H](OC(=O)C[C@H](O)CCCCCCCCCCC)[C@@H]2O)O[C@H](CO[C@]2(C(=O)[O-])C[C@@H](OP(=O)([O-])[O-])[C@@H](O)[C@@H]([C@H](O)CO)O2)[C@@H](OP(=O)([O-])[O-])[C@@H]1OC(=O)C[C@H](O)CCCCCCCCCCC
- ADP [ADP(3−)]: CHEBI:456216; formula C10H12N5O10P2, charge -3; SMILES Nc1ncnc2c1ncn2[C@@H]1O[C@H](COP(=O)([O-])OP(=O)([O-])[O-])[C@@H](O)[C@H]1O
- H(+) [hydron]: CHEBI:15378; formula H, charge 1; SMILES [H+]
Reaction SMILES (left to right): CCCCCCCCCCC[C@@H](O)CC(=O)N[C@H]1[C@H](OC[C@H]2O[C@H](OP(=O)([O-])[O-])[C@H](NC(=O)C[C@H](O)CCCCCCCCCCC)[C@@H](OC(=O)C[C@H](O)CCCCCCCCCCC)[C@@H]2O)O[C@H](CO[C@]2(C(=O)[O-])C[C@@H](O)[C@@H](O)[C@@H]([C@H](O)CO)O2)[C@@H](OP(=O)([O-])[O-])[C@@H]1OC(=O)C[C@H](O)CCCCCCCCCCC.NC1=NC=NC2=C1N=CN2[C@@H]1O[C@H](COP(=O)([O-])OP(=O)([O-])OP(=O)([O-])[O-])[C@@H](O)[C@H]1O>>CCCCCCCCCCC[C@@H](O)CC(=O)N[C@H]1[C@H](OC[C@H]2O[C@H](OP(=O)([O-])[O-])[C@H](NC(=O)C[C@H](O)CCCCCCCCCCC)[C@@H](OC(=O)C[C@H](O)CCCCCCCCCCC)[C@@H]2O)O[C@H](CO[C@]2(C(=O)[O-])C[C@@H](OP(=O)([O-])[O-])[C@@H](O)[C@@H]([C@H](O)CO)O2)[C@@H](OP(=O)([O-])[O-])[C@@H]1OC(=O)C[C@H](O)CCCCCCCCCCC.NC1=NC=NC2=C1N=CN2[C@@H]1O[C@H](COP(=O)([O-])OP(=O)([O-])[O-])[C@@H](O)[C@H]1O.[H+]
Status: approved, chemically balanced.
Cross-references: MetaCyc RXN-11328; KEGG R09767
Specific form of: an alpha-Kdo-(2->6)-lipid IVA + ATP = a 4-O-phospho-alpha-Kdo-(2->6)-lipid IVA + ADP + H(+) (RHEA:74271)

Literature: PMID:10531340, PMID:10952982
